Relations of Homo sapiens RPSAP18 in Comparative Toxicogenomics Database, through Pathway Commons

RPSAP18 is affected by chloropicrin [PMID 26352163]; methylparaben [PMID 31745603].